MNXR142837: Transport of 12-Hydroperoxyeicosa-5, 8, 10, 14-Tetraenoate, by Diffusion

Reaction: (12S)-hydroperoxy-(5Z,8Z,10E,14Z)-eicosatetraenoate (MNXM1368929) [side 1] = (12S)-hydroperoxy-(5Z,8Z,10E,14Z)-eicosatetraenoate (MNXM1368929) [side 2]
Mass and charge balanced. Transport between compartments.

The same reaction in each source database:
- BiGG 12HPETUPKt (Transport of 12-Hydroperoxyeicosa-5, 8, 10, 14-Tetraenoate, by Diffusion): 12-Hydroperoxyeicosa-5,8,10,14-tetraenoate [cytosol] = 12-Hydroperoxyeicosa-5,8,10,14-tetraenoate [extracellular]
- BiGG EX_12HPET_e (12(S)-HPETE(1-) exchange): 12-Hydroperoxyeicosa-5,8,10,14-tetraenoate [model boundary] = 12-Hydroperoxyeicosa-5,8,10,14-tetraenoate [extracellular]
- VMH 12HPETUPKt: 12-Hydroperoxyeicosa-5,8,10,14-tetraenoate [extracellular] => 12-Hydroperoxyeicosa-5,8,10,14-tetraenoate [cytosol]
